# Basal body;Centrosome;Nucleoplasm
Organism: Homo sapiens
Source: HPA subcellular, additional location

Members (2):
- RILPL1, SHTN1